- Cercopithecine herpesvirus 9 (strain DHV) (CeHV-9) (Simian varicella virus): US2 (Q04543)
- Chaetomium globosum (strain ATCC 6205 / CBS 148.51 / DSM 1962 / NBRC 6347 / NRRL 1970) (Soil fungus): SSN3 (Q2GYV9); HOG1 (Q2H332; physiological direction left-to-right; by similarity); ATG1 (Q2H6X2; by similarity); BUD32 (Q2HGY8; by similarity)
- Chlamydia abortus (strain DSM 27085 / S26/3) (Chlamydophila abortus): pknD (Q5L5J7; by sequence model)
- Chlamydia caviae (strain ATCC VR-813 / DSM 19441 / 03DC25 / GPIC) (Chlamydophila caviae): pknD (Q822K5; by sequence model); pkn1 (Q822R1)
- Chlamydia felis (strain Fe/C-56) (Chlamydophila felis): pknD (Q255D2; by sequence model)
- Chlamydia muridarum (strain MoPn / Nigg): pknD (Q9PK92; by sequence model); pkn1 (Q9PKP3)
- Chlamydia pneumoniae (Chlamydophila pneumoniae): pkn1 (Q7AJA5); pknD (Q9Z986; by sequence model)
- Chlamydia trachomatis serovar A (strain ATCC VR-571B / DSM 19440 / HAR-13): pknD (Q3KM61; by sequence model)
- Chlamydia trachomatis serovar D (strain ATCC VR-885 / DSM 19411 / UW-3/Cx): pkn1 (P0DPS7; by similarity); pknD (P0DPS8; by sequence model)
- Chlamydia trachomatis serovar L2b (strain UCH-1/proctitis): pknD (B0BBT2; by sequence model)
- Chlorocebus aethiops (Green monkey) (Cercopithecus aethiops): STK4 (A4K2Y1; physiological direction left-to-right; by similarity); MOS (P10650)
- Ciconia nigra (Black stork) (Ardea nigra): MOS (Q90XV8)
- Clostridium acetobutylicum (strain ATCC 824 / DSM 792 / JCM 1419 / IAM 19013 / LMG 5710 / NBRC 13948 / NRRL B-527 / VKM B-1787 / 2291 / W): spoIIAB (Q97GQ9; by sequence model); CA_C1728 (Q97IC2)
- Clostridium beijerinckii (strain ATCC 51743 / NCIMB 8052) (Clostridium acetobutylicum): spoIIAB (A6LRL7; by sequence model)
- Clostridium botulinum (strain Alaska E43 / Type E3): spoIIAB (B2V2G9; by sequence model)
- Clostridium botulinum (strain Eklund 17B / Type B): spoIIAB (B2TLY1; by sequence model)
- Clostridium kluyveri (strain ATCC 8527 / DSM 555 / NBRC 12016 / NCIMB 10680 / K1): spoIIAB (A5N217; by sequence model)
- Clostridium kluyveri (strain NBRC 12016): spoIIAB (B9E5R9; by sequence model)
- Clostridium novyi (strain NT): spoIIAB (A0PZS6; by sequence model)
- Clostridium perfringens (strain 13 / Type A): spoIIAB (Q8XIR5; by sequence model); CPE1738 (Q8XJL8)
- Clostridium perfringens (strain ATCC 13124 / DSM 756 / JCM 1290 / NCIMB 6125 / NCTC 8237 / Type A): spoIIAB (Q0TNR1; by sequence model)
- Clostridium perfringens (strain SM101 / Type A): spoIIAB (Q0SRC7; by sequence model)
- Clostridium tetani (strain Massachusetts / E88): spoIIAB (P59623; by sequence model)
- Coccidioides immitis (strain RS) (Valley fever fungus): ATG1 (Q1DN93; by similarity); HOG1 (Q1DUU8; physiological direction left-to-right; by similarity); BUD32 (Q1EBD3; by similarity); SSN3 (Q1EBK0)
- Cochliobolus heterostrophus (Southern corn leaf blight fungus) (Bipolaris maydis): PKC1 (O42632); HOG1 (Q4W6D3; physiological direction left-to-right; by similarity)
- Cochliobolus miyabeanus (Brown spot disease fungus) (Bipolaris oryzae): HOG1 (Q2WFL5; physiological direction left-to-right; by similarity)
- Colletotrichum lindemuthianum (Bean anthracnose fungus) (Glomerella lindemuthiana): ATG1 (P87248; by similarity)
- Colletotrichum orbiculare (strain 104-T / ATCC 96160 / CBS 514.97 / LARS 414 / MAFF 240422) (Cucumber anthracnose fungus) (Colletotrichum lagenarium): HOG1 (Q75Q66; physiological direction left-to-right; by similarity)
- Colobus guereza (Mantled guereza) (Eastern black-and-white colobus monkey): STK4 (A4K2P5; physiological direction left-to-right; by similarity)
- Corynebacterium efficiens (strain DSM 44549 / YS-314 / AJ 12310 / JCM 11189 / NBRC 100395): CE0034 (Q8FUI4); CE0033 (Q8FUI5)
- Corynebacterium glutamicum (strain ATCC 13032 / DSM 20300 / JCM 1318 / BCRC 11384 / CCUG 27702 / LMG 3730 / NBRC 12168 / NCIMB 10025 / NRRL B-2784 / 534): pknA (Q8NU97); pknB (Q8NU98)
- Coturnix japonica (Japanese quail) (Coturnix coturnix japonica): BRAF (P34908; by similarity); PIM3 (Q9PU85)
- Cricetulus longicaudatus (Long-tailed dwarf hamster): MAPKAPK2 (P49136; by similarity)
- Crithidia fasciculata: CRK2 (Q01917; by similarity)
- Cryphonectria parasitica (Chestnut blight fungus) (Endothia parasitica): HOG1 (Q875L0; physiological direction left-to-right; by similarity)
- Cryptococcus deneoformans (strain B-3501A) (Cryptococcus neoformans var. neoformans serotype D): TEL1 (P0CP61); CPK1 (P0CP67); HOG1 (P0CP69; physiological direction left-to-right; by similarity); ATG1 (P0CP71; by similarity); BUD32 (P0CP73; by similarity); SSN3 (P0CS77)
- Cryptococcus deneoformans (strain JEC21 / ATCC MYA-565) (Cryptococcus neoformans var. neoformans serotype D): TEL1 (P0CP60); CPK1 (P0CP66); HOG1 (P0CP68; physiological direction left-to-right; by similarity); ATG1 (P0CP70; by similarity); BUD32 (P0CP72; by similarity); SSN3 (P0CS76)
- Culex quinquefasciatus (Southern house mosquito) (Culex pungens): SAK (B0WAU8)
- Cytospora mali (Apple Valsa canker fungus) (Valsa mali): mkk1 (A0A194VNL2; physiological direction left-to-right; curator inference; PMID:39631571); mkh1 (A0A194W8T8; physiological direction left-to-right; curator inference; PMID:39631571); spm1 (A0A194WDG1; physiological direction left-to-right; curator inference; PMID:39631571)
- Danio rerio (Zebrafish) (Brachydanio rerio): pkn2 (A7MBL8); cdk20 (A8WIP6); smg1 (C5J7W8; by similarity); melk (F1QGZ6); alpk2 (F1QU13; by similarity); mapk12 (O42376; by similarity); tlk2 (Q1ECX4; by similarity); trio (Q1LUA6); cdk15 (Q1RLU9); pdik1l (Q32PP3; by similarity); dstyk (Q4VSN1); pskh1 (Q501V0; physiological direction left-to-right); csnk1g1 (Q5PRD4); speg (Q696W0); cdkl1 (Q6AXJ9); mastl (Q6DBX4); camk2d1 (Q6DEH3; physiological direction left-to-right; by similarity); camk2d2 (Q6DGS3; physiological direction left-to-right; by similarity); pbk (Q6DHU8); zgc:66101 (Q6NSM8); aurkb (Q6NW76; by similarity); csnk1db (Q6P3K7); rps6ka6 (Q6PFQ0); cdk9 (Q7SXE8; physiological direction left-to-right; by similarity); prkcbb (Q7SY24; by similarity); stk10 (Q7SY52); csnk1da (Q7T2E3); sgk1 (Q7ZTW4); stk3 (Q7ZUQ3); vrk1 (Q7ZUS1; by similarity); plk4 (Q7ZVS3); ttk (Q8AYG3; by similarity); cdk8 (Q8JH47); nek8 (Q90XC2); prkci (Q90XF2); sbk1 (Q90ZY4); tlk1b (Q90ZY6); mapk8 (Q9DGD9); map2k6 (Q9DGE0; curator inference); mapk14b (Q9DGE1; by similarity); mapk14a (Q9DGE2; by similarity); pim2 (Q9YHZ5)
- Dasypus novemcinctus (Nine-banded armadillo): CDK14 (C0RW22)
- Daucus carota (Wild carrot): (P28582); CRK (P53681); PSKR (Q8LPB4)
- Debaryomyces hansenii (strain ATCC 36239 / CBS 767 / BCRC 21394 / JCM 1990 / NBRC 0083 / IGC 2968) (Yeast) (Torulaspora hansenii): BUD32 (Q6BHA8; by similarity); CBK1 (Q6BLJ9); SSN3 (Q6BM25); STE20 (Q6BNF3); PHO85 (Q6BRY2); ATG1 (Q6BS08; by similarity); BUR1 (Q6BV06); TEL1 (Q6BV76); IPL1 (Q6BVA0; by similarity); HOG1 (Q9UV50; physiological direction left-to-right; by similarity)
- Dendroaspis angusticeps (Eastern green mamba) (Naja angusticeps): MOS (Q8AX01)
- Drechslerella dactyloides (Nematode-trapping fungus) (Arthrobotrys dactyloides): Swe1 (A0AAD6IZ24; by similarity)
- Drosophila ananassae (Fruit fly): SAK (B3M6I4)
- Drosophila erecta (Fruit fly): SAK (B3NE99); GG21441 (B3NKK1; by similarity)
- Drosophila grimshawi (Hawaiian fruit fly) (Idiomyia grimshawi): SAK (B4J3F1)
- Drosophila mojavensis (Fruit fly): SAK (B4KYX8)
- Drosophila persimilis (Fruit fly): GL21140 (B4GXC2; by similarity); SAK (B4HBU3)
- Drosophila pseudoobscura pseudoobscura (Fruit fly): GA29083 (B5DK35; by similarity); SAK (Q2LYK3); trc (Q2LZZ7; by similarity)
- Drosophila sechellia (Fruit fly): SAK (B4IAQ8); GM11705 (B4IMC3; by similarity)
- Drosophila simulans (Fruit fly): GD17699 (B4NSS9; by similarity); SAK (B4QK53)
- Drosophila virilis (Fruit fly): SAK (B4LDJ6)
- Drosophila willistoni (Fruit fly): SAK (B4MXR8)
- Drosophila yakuba (Fruit fly): GE16371 (B4IT27; by similarity); SAK (B4PDM5)
- Encephalitozoon cuniculi (strain GB-M1) (Microsporidian parasite): ECU11_1980 (Q8SQR2); ECU11_1290 (Q8SQU8); YAK1 (Q8SQZ4); CDC7-2 (Q8SR83); CDC7-1 (Q8SR85); CDC28 (Q8SR86; by similarity); ECU08_1790 (Q8SR90); ECU08_0230 (Q8SRF5); MRK1 (Q8SRI3); ECU07_0520 (Q8SRK8); IPL1 (Q8SRL5; by similarity); CKA1 (Q8SRU0; by similarity); ECU03_0910 (Q8SS96); CHK1 (Q8SSA8); MEC1 (Q8SSE7); ECU02_0550 (Q8SSH1); MPS1 (Q8SSH4; by similarity); BUD32 (Q8SVD9; by similarity); RIO1 (Q8SVI7); KIN1 (Q8SW31); CDC5 (Q8SWM6)
- Entamoeba histolytica (strain ATCC 30459 / HM-1:IMSS / ABRM): CDC2 (Q04770; by similarity)
- Enterocytozoon bieneusi (strain H348) (Microsporidian parasite): KIN1 (B7XHR6); BUD32 (B7XIB8; by similarity)
- Epstein-Barr virus (strain AG876) (HHV-4) (Human herpesvirus 4): BGLF4 (P0C6Z8)
- Equine herpesvirus 1 (strain Ab4p) (EHV-1) (Equine abortion virus): 69 (P28926); 49 (P28966)
- Equine herpesvirus 1 (strain Kentucky A) (EHV-1) (Equine abortion virus): US2 (P32516)
- Equine herpesvirus 1 (strain V592) (EHV-1) (Equine abortion virus): 69 (P84390; by similarity); 49 (P84391; by similarity)
- Equus caballus (Horse): PGK1 (P00559; by similarity)
- Eremothecium gossypii (strain ATCC 10895 / CBS 109.51 / FGSC 9923 / NRRL Y-1056) (Yeast) (Ashbya gossypii): BUD32 (Q74Z75; by similarity); HOG1 (Q750A9; physiological direction left-to-right; by similarity); PHO85 (Q751E8); SSN3 (Q751F5); TEL1 (Q751J3); PKH3 (Q753D9); CBK1 (Q754N7); IPL1 (Q755C4; by similarity); AEL118C (Q757X8); ISR1 (Q758T2); ATG1 (Q75CH3; by similarity); BUR1 (Q75D46); MEC1 (Q75DB8); STE20 (Q75DK7); CLA4 (Q9HFW2)
- Escherichia coli O157:H7: yeaG (P0ACY5; by similarity); srkA (Q8X8H9; by sequence model)
- Escherichia coli O6:H1 (strain CFT073 / ATCC 700928 / UPEC): yeaG (P0ACY4; by similarity); srkA (P0C0K4; by sequence model); hipA (Q8FHF4)
- Escherichia phage P1 (Bacteriophage P1): doc (Q06259)
- Escherichia phage T7 (Bacteriophage T7): 0.7 (P00513)
- Exserohilum turcicum (Northern leaf blight fungus) (Setosphaeria turcica): HOG1 (Q5I6M2; physiological direction left-to-right; by similarity)
- Felis catus (Cat) (Felis silvestris catus): PIM1 (Q95LJ0)
- Fowlpox virus (strain NVSL) (FPV): FPV226 (Q9J509); FPV212 (Q9J523); OPG054 (Q9J5B1)
- Frog virus 3 (isolate Goorha) (FV-3): FV3-019R (Q6GZV6)
- Fundulus heteroclitus (Killifish) (Mummichog): sgk1 (Q5Q0U5)
- Fusarium culmorum: HOG1 (Q4PNJ1; physiological direction left-to-right; by similarity)
- Fusarium oxysporum f. sp. lycopersici (strain 4287 / CBS 123668 / FGSC 9935 / NRRL 34936) (Fusarium vascular wilt of tomato): ck1 (A0A0J9UVX2; curator inference; PMID:36547634)
- Fusarium vanettenii (Neocosmospora pisi): MAPK (Q00859)
- Fusarium virguliforme: SNF1 (P0DP15; by similarity)
- Gallid herpesvirus 2 (strain Chicken/Md5/ATCC VR-987) (GaHV-2) (Marek's disease herpesvirus type 1): MDV092 (Q9E6L8); MDV025 (Q9E6Q4)
- Gallid herpesvirus 2 (strain GA) (GaHV-2) (Marek's disease herpesvirus type 1): US1206 (Q05101)
- Geobacillus kaustophilus (strain HTA426): spoIIAB (Q5KXJ2; by sequence model)
- Geobacillus sp. (strain WCH70): spoIIAB (C5D403; by sequence model)
- Geobacillus stearothermophilus (Bacillus stearothermophilus): spoIIAB (O32727; by sequence model)
- Geobacillus thermodenitrificans (strain NG80-2): spoIIAB (A4IQI5; by sequence model)
- Gibberella intermedia (Bulb rot disease fungus) (Fusarium proliferatum): HOG1 (Q4PKS0; physiological direction left-to-right; by similarity)
- Gibberella moniliformis (Maize ear and stalk rot fungus) (Fusarium verticillioides): SSN3 (Q4FCZ5)
- Gibberella zeae (strain ATCC MYA-4620 / CBS 123657 / FGSC 9075 / NRRL 31084 / PH-1) (Wheat head blight fungus) (Fusarium graminearum): HRR25 (A0A0E0S0W9; curator inference; PMID:22216007); ATG1 (I1RNG8; by similarity); YCK1 (I1S050; curator inference; PMID:22216007); HOG1 (P0C431; physiological direction left-to-right; by similarity); BUD32 (Q4HYC1; by similarity); BUR1 (Q4I5U9); TEL1 (Q4IB89)
- Glossina morsitans morsitans (Savannah tsetse fly): Cdk5 (Q2PQN9)
- Glycine max (Soybean) (Glycine hispida): CLV1A (A0A0R0HPY5; physiological direction left-to-right; curator inference); (P28583); CLV1B (Q9M6A7; physiological direction left-to-right; curator inference)
- Gossypium barbadense (Sea Island cotton) (Hibiscus barbadensis): EIR5D (A0A5J5NT52; by sequence model); EIR5A (A0A5J5T2N2; by sequence model)
- Gymnogyps californianus (California condor) (Vultur californianus): MOS (Q90XV6)
- Halalkalibacterium halodurans (strain ATCC BAA-125 / DSM 18197 / FERM 7344 / JCM 9153 / C-125) (Bacillus halodurans): spoIIAB (Q9KCN2; by sequence model); rsbW (Q9KFF1; by sequence model)
- Haloarcula marismortui (strain ATCC 43049 / DSM 3752 / JCM 8966 / VKM B-1809) (Halobacterium marismortui): rrnAC2490 (P36174; by sequence model)
- Halobacterium salinarum (strain ATCC 700922 / JCM 11081 / NRC-1) (Halobacterium halobium): VNG_2045G (Q9HNL6; by sequence model)
- Haloquadratum walsbyi (strain DSM 16790 / HBSQ001): HQ_1341A (Q18KI0; by sequence model)
- Helianthus annuus (Common sunflower): (P85193; by similarity)
- Heliothis zea nuclear polyhedrosis virus (HzSNPV) (Helicoverpa zea single nucleocapsid nuclear polyhedrosis virus): PK1 (P41719)
- Heyndrickxia coagulans (Weizmannia coagulans): spoIIAB (P70878; by sequence model)
- Hortaea werneckii (Black yeast) (Cladosporium werneckii): HOG1 (Q8NJT7; physiological direction left-to-right; by similarity)
- Human cytomegalovirus (strain Merlin) (HHV-5) (Human herpesvirus 5): UL97 (Q6SW46; by similarity)
- Human cytomegalovirus (strain Towne) (HHV-5) (Human herpesvirus 5): UL97 (Q68101; by similarity)
- Human herpesvirus 2 (strain HG52) (HHV-2) (Human herpes simplex virus 2): US3 (P13287); UL13 (P89436)
- Human herpesvirus 4 (strain GD1) (HHV-4): BGLF4 (P0C731)
- Hypocrea virens (strain Gv29-8 / FGSC 10586) (Gliocladium virens) (Trichoderma virens): tvk1 (G9MQI4; physiological direction left-to-right; curator inference; PMID:14673101)
- Ictalurid herpesvirus 1 (strain Auburn) (IcHV-1) (Channel catfish herpesvirus): ORF14 (P15443); ORF73 (Q00094); ORF74 (Q00095); ORF15 (Q00097); ORF16 (Q00098)
- Invertebrate iridescent virus 3 (IIV-3) (Mosquito iridescent virus): IIV3-010L (Q197F0)
- Invertebrate iridescent virus 6 (IIV-6) (Chilo iridescent virus): IIV6-389L (Q91FD5); IIV6-380R (Q91FE4)
- Ipomoea nil (Japanese morning glory) (Pharbitis nil): INRPK1 (P93194; curator inference)
- Kluyveromyces lactis (strain ATCC 8585 / CBS 2359 / DSM 70799 / NBRC 1267 / NRRL Y-1140 / WM37) (Yeast) (Candida sphaerica): CBK1 (P31034); RAG8 (P40230); HOG1 (Q6CJA8; physiological direction left-to-right; by similarity); TEL1 (Q6CP76); SSN3 (Q6CR51); BUR1 (Q6CRA9); ATG1 (Q6CSX2; by similarity); MEC1 (Q6CT34); STE20 (Q6CVA2); IPL1 (Q6CWQ4; by similarity); BUD32 (Q6CXB9; by similarity); KLLA0A06820g (Q6CXN5); PHO85 (Q92241)
- Kluyveromyces marxianus (strain DMKU3-1042 / BCC 29191 / NBRC 104275) (Yeast) (Candida kefyr): ATG1 (W0T9X4; by similarity)
- Komagataella pastoris (Yeast) (Pichia pastoris): ATG1 (Q8TGI1; by similarity); VPS15 (Q9UVG6)
- Lactococcus lactis subsp. lactis (strain IL1403) (Streptococcus lactis): pknB (Q9CEF5)
- Lemur catta (Ring-tailed lemur): STK4 (A4K2S1; physiological direction left-to-right; by similarity)
- Lilium longiflorum (Trumpet lily): CCAMK (Q43531)
- Listeria innocua serovar 6a (strain ATCC BAA-680 / CLIP 11262): rsbW (Q92DC2; by sequence model)
- Listeria monocytogenes serotype 4a (strain HCC23): rsbW (B8DG65; by sequence model)
- Listeria monocytogenes serotype 4b (strain CLIP80459): rsbW (C1L1G4; by sequence model)
- Listeria monocytogenes serotype 4b (strain F2365): rsbW (Q721S2; by sequence model)
- Listeria monocytogenes serovar 1/2a (strain ATCC BAA-679 / EGD-e): rsbW (Q8Y8K6; by sequence model)
- Listeria welshimeri serovar 6b (strain ATCC 35897 / DSM 20650 / CCUG 15529 / CIP 8149 / NCTC 11857 / SLCC 5334 / V8): rsbW (A0AH12; by sequence model)
- Lymantria dispar multicapsid nuclear polyhedrosis virus (LdMNPV): PK1 (P41720)
- Lysinibacillus sphaericus (Bacillus sphaericus): spoIIAB (O32724; by sequence model)
- Lytechinus pictus (Painted sea urchin): PKC1 (Q25378)
- Macaca fascicularis (Crab-eating macaque) (Cynomolgus monkey): PRKCG (Q4R4U2; by similarity); SGK1 (Q4R633); DYRK3 (Q4R6S5; by similarity); CDKL2 (Q4R7T5); EIF2AK1 (Q4R8E0; physiological direction left-to-right; by similarity); CDKL3 (Q4R8T9); TTK (Q4R945; by similarity); CSNK1G1 (Q4R9A9); PGK1 (Q60HD8; by similarity); NEK11 (Q8WNU8; by similarity); HIPK4 (Q8WP28)
- Macaca mulatta (Rhesus macaque): STK4 (A4K2T0; physiological direction left-to-right; by similarity); PRKACG (O62846); DSTYK (Q20CR4; by similarity); CDK20 (Q5EDC3)
- Macrobrachium nipponense (Oriental river shrimp) (Palaemon nipponensis): CaMKI (W0LYS5; by similarity)
- Malus domestica (Apple) (Pyrus malus): (Q07250)
- Marchantia polymorpha (Common liverwort) (Marchantia aquatica): PRAF (A0A2R6XIK6; by sequence model)
- Medicago sativa (Alfalfa): CDC2A (P24923); MSK-1 (P51137); MSK-2 (P51138); MSK-3 (P51139); CDC2B (Q05006); MMK1 (Q07176); MMK2 (Q40353)
- Metarhizium anisopliae (Entomophthora anisopliae): (O14408)
- Methanobrevibacter smithii (strain ATCC 35061 / DSM 861 / OCM 144 / PS): Msm_1198 (A5UMH5; by sequence model)
- Methanocaldococcus jannaschii (strain ATCC 43067 / DSM 2661 / JAL-1 / JCM 10045 / NBRC 100440) (Methanococcus jannaschii): rio1 (Q57886); rio2 (Q58473); MJ1130 (Q58530; by sequence model)
- Methanococcus maripaludis (strain C5 / ATCC BAA-1333): MmarC5_1222 (A4FZ86; by sequence model)
- Methanococcus maripaludis (strain C6 / ATCC BAA-1332): MmarC6_0494 (A9A6L6; by sequence model)
- Methanococcus maripaludis (strain C7 / ATCC BAA-1331): MmarC7_1414 (A6VJ51; by sequence model)
- Methanococcus maripaludis (strain DSM 14266 / JCM 13030 / NBRC 101832 / S2 / LL): MMP0415 (Q6M056; by sequence model)
- Methanococcus vannielii (strain ATCC 35089 / DSM 1224 / JCM 13029 / OCM 148 / SB): Mevan_1404 (A6US28; by sequence model)
- Methanocorpusculum labreanum (strain ATCC 43576 / DSM 4855 / Z): Mlab_0653 (A2SR70; by sequence model)
- Methanoculleus marisnigri (strain ATCC 35101 / DSM 1498 / JR1): Memar_2247 (A3CXS0; by sequence model)
- Methanosarcina acetivorans (strain ATCC 35395 / DSM 2834 / JCM 12185 / C2A): MA_3705 (Q8TJS2; by sequence model)
- Methanosarcina barkeri (strain Fusaro / DSM 804): Mbar_A0279 (Q46FS9; by sequence model)
- Methanosarcina mazei (strain ATCC BAA-159 / DSM 3647 / Goe1 / Go1 / JCM 11833 / OCM 88) (Methanosarcina frisia): MM_0602 (Q8PZ92; by sequence model)
- Methanosphaera stadtmanae (strain ATCC 43021 / DSM 3091 / JCM 11832 / MCB-3): Msp_0013 (Q2NIA4; by sequence model)
- Methanospirillum hungatei JF-1 (strain ATCC 27890 / DSM 864 / NBRC 100397 / JF-1): Mhun_2868 (Q2FS43; by sequence model)
- Methanothermobacter thermautotrophicus (strain ATCC 29096 / DSM 1053 / JCM 10044 / NBRC 100330 / Delta H) (Methanobacterium thermoautotrophicum): MTH_1425 (O27476; by sequence model)
- Moloney murine sarcoma virus (MoMSV): V-MOS (P00538)
- Moloney murine sarcoma virus (strain HT-1) (MoMSV): V-MOS (P07331)
- Moloney murine sarcoma virus (strain m1) (MoMSV): V-MOS (P00537)
- Moloney murine sarcoma virus (strain ts110) (MoMSV): V-MOS (P32593)
- Monkeypox virus (MPXV): OPG054 (A0A7H0DN27; by sequence model); OPG187 (A0A7H0DNE9; by similarity)
- Murid herpesvirus 1 (strain Smith) (MuHV-1) (Mouse cytomegalovirus): M97 (D3XDS2; by similarity)
- Murine sarcoma virus 3611: V-RAF (P00532)
- Mycobacterium bovis (strain ATCC BAA-935 / AF2122/97): pknB (P0A5S5); pknA (P65727); pknG (P65729); pknI (P65731; by similarity); pknJ (P65733); pknK (Q7TXA9); pknL (Q7TYY6); pknF (Q7TZN1); pknE (Q7TZN3); pknH (Q7U095)
- Mycobacterium leprae (strain TN): pknA (P54743); pknB (P54744); pknG (P57993)
- Mycoplasmoides genitalium (strain ATCC 33530 / DSM 19775 / NCTC 10195 / G37) (Mycoplasma genitalium): MG109 (P47355)
- Mycoplasmoides pneumoniae (strain ATCC 29342 / M129 / Subtype 1) (Mycoplasma pneumoniae): MPN_248 (P75524)
- Mycosarcoma maydis (Corn smut fungus) (Ustilago maydis): CHK1 (P0C198); ATG1 (Q4P0K0; by similarity); SMU1 (Q4P5N0); SSN3 (Q4P9T2); HOG1 (Q4PC06; physiological direction left-to-right; by similarity); FUZ7 (Q99078)
- Myeloproliferative sarcoma virus (isolate ts159): V-MOS (P10421)
- Myxococcus xanthus: pkn1 (P33973); pkn2 (P54736); pkn5 (P54737); pkn6 (P54738); pkn3 (Q9XBQ0)
- Natronomonas pharaonis (strain ATCC 35678 / DSM 2160 / CIP 103997 / JCM 8858 / NBRC 14720 / NCIMB 2260 / Gabara) (Halobacterium pharaonis): NP_5070A (Q3IMN2; by sequence model)
- Nematostella vectensis (Starlet sea anemone): v1g246408 (A7SNN5)
- Neurospora crassa (strain ATCC 24698 / 74-OR23-1A / CBS 708.71 / DSM 1257 / FGSC 987): nrc-2 (O42626); cot-1 (P38679); nim-1 (P48479); NCU06544 (P87253); apg-1 (Q7RX99; by similarity); stk-4 (Q7RZD3); mus-21 (Q7RZT9); stk-1 (Q871M9); cka (Q8TG13; by similarity); hog-1 (Q96TL5; physiological direction left-to-right; by similarity)
- Nicotiana benthamiana: EIR (P0DXJ0; by sequence model)
- Nicotiana tabacum (Common tobacco): SIPK (A0A1S3Z5Y0; physiological direction left-to-right; curator inference; PMID:9618567); SIPKK (A0A1S4CGX4; physiological direction left-to-right; curator inference; PMID:10656593); NTF3 (Q40517); NTK-1 (Q40518); NTF6 (Q40531); NTF4 (Q40532); NPK1 (Q40541)
- Nostoc sp. (strain PCC 7120 / SAG 25.82 / UTEX 2576): pknA (P54734); kaiC (Q8YT40; by sequence model)
- Notamacropus eugenii (Tammar wallaby) (Macropus eugenii): PGK1 (P29408; by similarity)
- Nycticorax nycticorax (Black-crowned night-heron) (Ardea nycticorax): MOS (Q90XV9)
- Oceanobacillus iheyensis (strain DSM 14371 / CIP 107618 / JCM 11309 / KCTC 3954 / HTE831): rsbW (Q8CXL7; by sequence model); spoIIAB (Q8EQ73; by sequence model)
- Orgyia pseudotsugata multicapsid polyhedrosis virus (OpMNPV): PK1 (O10269)
- Oryzias curvinotus (Hynann ricefish) (Aplocheilus curvinotus): cdk1 (Q9DGA5; by similarity)
- Oryzias javanicus (Javanese ricefish) (Aplocheilus javanicus): cdk1 (Q9DGA2; by similarity)
- Oryzias latipes (Japanese rice fish) (Japanese killifish): cdk1 (Q9DGD3; by similarity)
- Oryzias luzonensis (Luzon ricefish): cdk1 (Q9DG98; by similarity)
- Otolemur garnettii (Small-eared galago) (Garnett's greater bushbaby): STK4 (A4K2Q5; physiological direction left-to-right; by similarity)
- Ovis aries (Sheep): (B2MVY4); CSNK1A1 (P67829); PRKACA (Q9MZD9; by similarity)
- Oxybasis rubra (Red goosefoot) (Chenopodium rubrum): CDC2 (P93101)
- Paenibacillus polymyxa (Bacillus polymyxa): spoIIAB (O32721; by sequence model)
- Pan troglodytes (Chimpanzee): PGK1 (A5A6K4; by similarity); ROCK1 (P61584; physiological direction left-to-right; by similarity); DSTYK (Q4VSN5); HUNK (Q68UT7); PAK3 (Q7YQL4); MAPK14 (Q95NE7; by similarity); MAPK13 (Q9N272; physiological direction left-to-right; by similarity); MAP2K1 (Q9XT09)
- Papio anubis (Olive baboon): STK4 (A4K2M3; physiological direction left-to-right; by similarity)
- Parastagonospora nodorum (strain SN15 / ATCC MYA-4574 / FGSC 10173) (Glume blotch fungus) (Phaeosphaeria nodorum): SSN3 (Q0TWJ7); HOG1 (Q0U4L8; physiological direction left-to-right; by similarity); ATG1 (Q0UY20; by similarity)
- Parasynechococcus marenigrum (strain WH8102): kaiC (Q7U8R3; by sequence model)
- Parathermosynechococcus lividus (Thermostichus lividus): kaiC (Q8GGL1; by sequence model)
- Pasteuria penetrans: spoIIAB (P59624; by sequence model)
- Patiria pectinifera (Starfish) (Asterina pectinifera): aur (D7UQM5; by similarity); mos (Q9GRC0; by similarity)
- Penicillium rubens (strain ATCC 28089 / DSM 1075 / NRRL 1951 / Wisconsin 54-1255) (Penicillium chrysogenum): atg1 (A7KAL2; by similarity)
- Petunia hybrida (Petunia): CDC2 (P43290); MPK1 (Q40884)
- Petunia integrifolia (Violet-flowered petunia) (Salpiglossis integrifolia): PRK1 (Q40902; curator inference; PMID:8038606)
- Phaseolus vulgaris (Kidney bean) (French bean): (P15792)
- Phycomyces blakesleeanus (strain ATCC 8743b / DSM 1359 / FGSC 10004 / NBRC 33097 / NRRL 1555): pkpA (Q01577)
- Phytophthora infestans (strain T30-4) (Potato late blight agent): PKZ1 (D0N4E2; by similarity)
- Pichia angusta (Yeast) (Hansenula polymorpha): ATG1 (Q8TFN2; by similarity)
- Picosynechococcus sp. (strain ATCC 27264 / PCC 7002 / PR-6) (Agmenellum quadruplicatum): kaiC (Q6L8L5; by sequence model)
- Picrophilus torridus (strain ATCC 700027 / DSM 9790 / JCM 10055 / NBRC 100828 / KAW 2/3): PTO0374 (Q6L243; by sequence model)
- Pimephales promelas (Fathead minnow): dstyk (A2CI34; by similarity)
- Pinctada fucata (Akoya pearl oyster) (Pinctada imbricata fucata): PSKH1 (Q4KTY1; physiological direction left-to-right; by similarity)
- Pisum sativum (Garden pea) (Lathyrus oleraceus): CDC2 (P19026); (P28567); (Q06060); SYM9 (Q6RET6); NORK (Q8LKZ1)
- Plasmodium chabaudi chabaudi: CRK2 (Q4Y4B1; by similarity)
- Plasmodium knowlesi (strain H): CRK2 (O96821; by similarity)
- Plasmodium vivax: CRK2 (Q9XZD6; by similarity)
- Plasmodium vivax (strain Salvador I): PKG (A5K0N4; by similarity)
- Plasmodium yoelii yoelii: CDPK1 (Q7RAH3; by similarity); CDPK3 (Q7RAV5; by similarity); CK1 (Q7RBX5; by similarity); CDPK4 (Q7RJG2; by similarity); CRK2 (Q7RM49; by similarity)
- Plecturocebus moloch (Dusky titi monkey) (Callicebus moloch): CDK14 (B0VXL7)
- Podospora anserina (Pleurage anserina): ATG1 (Q3ZDQ4; by similarity)
- Pongo abelii (Sumatran orangutan) (Pongo pygmaeus abelii): PGK1 (Q5NVB5; by similarity); OXSR1 (Q5R495; by similarity); TAOK3 (Q5R4F3); RPS6KA5 (Q5R4K3); PRKCI (Q5R4K9); PLK2 (Q5R4L1); CSNK1G3 (Q5R4V3); RAF1 (Q5R5M7; physiological direction left-to-right; by similarity); STK40 (Q5R667); CDKL2 (Q5R754); SGK3 (Q5R7A7); NUAK2 (Q5R7G9; by similarity); CDK20 (Q5R7I7); MAPK6 (Q5R7U1); PRP4K (Q5R814; physiological direction left-to-right; by similarity); STK38 (Q5R8M1; by similarity); MAP3K13 (Q5R8X7; curator inference); PAK6 (Q5R8Z4); PIK3R4 (Q5R9I3); PLK4 (Q5R9Z7; by similarity); RPS6KL1 (Q5RA67); STK36 (Q5RAJ5; by similarity); NME1 (Q5RC56; physiological direction left-to-right; by similarity); CSNK1D (Q5RC72; physiological direction left-to-right; by similarity); CAMK2A (Q5RCC4; by similarity); CDK1 (Q5RCH1; by similarity); UHMK1 (Q5RCY1); PRKAA2 (Q5RD00; by similarity); CDK18 (Q5RD01); SRPK1 (Q5RD27; by similarity); PRKAA1 (Q5RDH5; by similarity); PDIK1L (Q5RER6; by similarity); SIK2 (Q5REX1; by similarity); TNNI3K (Q5RF15; by similarity); MAP3K7 (Q5RFL3; by similarity)
- Pongo pygmaeus (Bornean orangutan): PAK3 (Q7YQL3)
- Priestia megaterium (Bacillus megaterium): spoIIAB (P35148; by sequence model)
- Prochlorococcus marinus (strain MIT 9313): kaiC (Q7V5W7; by sequence model)
- Prochlorococcus marinus (strain SARG / CCMP1375 / SS120): kaiC (Q7VAN5; by sequence model)
- Prochlorococcus marinus subsp. pastoris (strain CCMP1986 / NIES-2087 / MED4): kaiC (Q7V0C4; by sequence model)
- Protochlamydia amoebophila (strain UWE25): pknD (Q6MAN0; by sequence model)
- Psittacid herpesvirus 1 (isolate Amazon parrot/-/97-0001/1997) (PsHV-1) (Pacheco's disease virus): US3 (Q6UDG0); UL13 (Q6UDH7)
- Pyrococcus abyssi (strain GE5 / Orsay): bud32 (Q9UYB9; curator inference; PMID:23945934)
- Rana dybowskii (Dybovsky's frog) (Korean brown frog): CDK1 (Q9W739; by similarity)
- Rippkaea orientalis (strain PCC 8801 / RF-1) (Cyanothece sp. (strain PCC 8801)): kaiC (Q8VL13; by sequence model)
- Saccharomyces cerevisiae (strain AWRI1631) (Baker's yeast): STE11 (B5VNQ3)
- Saccharomyces cerevisiae (strain YJM789) (Baker's yeast): HAL5 (A6ZQG7); ATG1 (A6ZU07; by similarity); TOS3 (A6ZU08); KKQ8 (A6ZZF6); STE11 (A7A1P0)
- Salmonella choleraesuis (strain SC-B67): srkA (Q57HL7; by sequence model)
- Salmonella paratyphi A (strain ATCC 9150 / SARB42): srkA (Q5PKB8; by sequence model)
- Salmonella typhi: srkA (Q8Z2S0; by sequence model)
- Scheffersomyces stipitis (strain ATCC 58785 / CBS 6054 / NBRC 10063 / NRRL Y-11545) (Yeast) (Pichia stipitis): HOG1 (A3LN91; physiological direction left-to-right; by similarity); SSN3 (A3LUB9)
- Sclerotinia sclerotiorum (strain ATCC 18683 / 1980 / Ss-1) (White mold) (Whetzelinia sclerotiorum): SNF1 (A0A1D9QMS2; by similarity); ATG1 (A7F0W2; by similarity)
- Secale cereale (Rye): RKIN1 (Q02723)
- Serinus canaria (Island canary) (Fringilla canaria): MAP2K1 (Q91447)
- Shigella flexneri: srkA (Q83IV7; by sequence model)
- Shouchella clausii (strain KSM-K16) (Alkalihalobacillus clausii): spoIIAB (Q5WH26; by sequence model)
- Sibon nebulatus (Cloudy snail-eating snake) (Coluber sibon): MOS (Q8AX00)
- Solanum peruvianum (Peruvian tomato) (Lycopersicon peruvianum): (Q8L899)
- Solanum tuberosum (Potato): CPK4 (A5A7I7); CPK5 (A5A7I8)
- Spermophilus citellus (European ground squirrel) (Citellus citellus): GSK3B (Q5YJC2; by similarity)
- Spodoptera frugiperda (Fall armyworm): (O76484)
- Squalus acanthias (Spiny dogfish): STK4 (Q802A6; physiological direction left-to-right; by similarity)
- Staphylococcus aureus: rsbW (P0C1V2; by sequence model)
- Staphylococcus aureus (strain COL): rsbW (Q5HED6)
- Staphylococcus aureus (strain JH1): rsbW (A6U3F0; by sequence model)
- Staphylococcus aureus (strain JH9): rsbW (A5IUL1; by sequence model)
- Staphylococcus aureus (strain MRSA252): rsbW (Q6GF08; by sequence model)
- Staphylococcus aureus (strain MSSA476): rsbW (Q6G7P4; by sequence model)
- Staphylococcus aureus (strain MW2): rsbW (Q8NVI5; by sequence model)
- Staphylococcus aureus (strain Mu3 / ATCC 700698): rsbW (A7X4P1; by sequence model)
- Staphylococcus aureus (strain Mu50 / ATCC 700699): rsbW (P0A0H6; by sequence model)
- Staphylococcus aureus (strain N315): rsbW (P0A0H7; by sequence model)
- Staphylococcus aureus (strain NCTC 8325 / PS 47): rsbW (Q2FWJ3)
- Staphylococcus aureus (strain Newman): prkC (A6QGC0); rsbW (A6QIR1; by sequence model)
- Staphylococcus aureus (strain USA300 / TCH1516): rsbW (A8Z4W8; by sequence model)
- Staphylococcus aureus (strain USA300): rsbW (Q2FF59; by sequence model)
- Staphylococcus aureus (strain bovine RF122 / ET3-1): rsbW (Q2YUI8; by sequence model)
- Staphylococcus epidermidis: rsbW (P0C0M6; by sequence model)
- Staphylococcus epidermidis (strain ATCC 12228 / FDA PCI 1200): rsbW (P0C0M7; by sequence model)
- Staphylococcus epidermidis (strain ATCC 35984 / DSM 28319 / BCRC 17069 / CCUG 31568 / BM 3577 / RP62A): rsbW (Q5HMF0; by sequence model)
- Streptomyces coelicolor (strain ATCC BAA-471 / A3(2) / M145): pkaA (P54739); pkaB (P54740); afsK (P54741); pksC (Q9S2C0); SCO3848 (Q9XA16)
- Streptomyces griseus: afsK (P54742)
- Streptomyces toyocaensis: spk1 (Q9KIG4)
- Strongylocentrotus purpuratus (Purple sea urchin): DSTYK (A2CI35; by similarity)
- Suberites domuncula (Sponge): JNK (Q966Y3)
- Suid herpesvirus 1 (strain Kaplan) (SuHV-1) (Pseudorabies virus (strain Kaplan)): PK (P17613)
- Sus scrofa (Pig): NEK6 (A2BD05; by similarity); AURKA (A5GFW1; by similarity); SRPK3 (B8Y466); AAK1 (F1SPM8; curator inference); ROCK2 (M3TYT0); PIK3CG (O02697; physiological direction left-to-right; by similarity); ARAF (O19004); CSNK1A1 (O19175); PRKACB (P05383); PRKACA (P36887; by similarity); MOS (P50118); CDK4 (P79432); PRKAA1 (Q09136; by similarity); PRKAA2 (Q28948; by similarity); ATM (Q6PQD5; physiological direction left-to-right; by similarity); WNK1 (Q6R2V0; by similarity); PGK1 (Q7SIB7; by similarity); OXSR1 (Q863I2; by similarity); CAMK2D (Q95266; physiological direction left-to-right; by similarity); AURKB (Q9N0X0; by similarity)
- Swinepox virus (strain Kasza) (SWPV): OPG054 (P32216)
- Takifugu rubripes (Japanese pufferfish) (Fugu rubripes): dstyk (Q4VSN2)
- Talaromyces marneffei (Penicillium marneffei): pakA (Q2VWQ3)
- Tetraodon nigroviridis (Spotted green pufferfish) (Chelonodon nigroviridis): dstyk (Q4VSN3; by similarity)
- Theileria annulata: CRK2 (Q26671; by similarity); TA10630 (Q4U925)
- Theileria parva (East coast fever infection agent): TP04_0659 (P28547); CRK2 (Q27032; by similarity)
- Thermoanaerobacter pseudethanolicus (strain ATCC 33223 / 39E) (Clostridium thermohydrosulfuricum): spoIIAB (B0K9G3; by sequence model)
- Thermoanaerobacter sp. (strain X514): spoIIAB (B0K150; by sequence model)
- Thermochaetoides thermophila (strain DSM 1495 / CBS 144.50 / DAOM 24625 / IMI 039719) (Chaetomium thermophilum): CTHT_0021480 (G0S3J5; by sequence model)
- Thermomonospora curvata: pkwA (P49695)
- Thermoplasma acidophilum (strain ATCC 25905 / DSM 1728 / JCM 9062 / NBRC 15155 / AMRC-C165): rio1 (Q03021); Ta0324 (Q9HLA5; by sequence model)
- Thermoplasma volcanium (strain ATCC 51530 / DSM 4299 / JCM 9571 / NBRC 15438 / GSS1): TV1299 (Q978W6; by sequence model)
- Thermostichus vulcanus (Synechococcus vulcanus): kaiC (Q6L8J9; by sequence model)
- Thermosynechococcus vestitus (strain NIES-2133 / IAM M-273 / BP-1): kaiC (Q79V60; curator inference; PMID:24112939)
- Torulaspora delbrueckii (Yeast) (Candida colliculosa): HOG1 (Q1L5Z8; physiological direction left-to-right; by similarity)
- Toxoplasma gondii (strain ATCC 50611 / Me49): MAPKL1 (S8EUF0; curator inference; PMID:24945800); CDPK7 (S8G6L4; curator inference; PMID:33635921); NEK (S8GI44; curator inference; PMID:23729737)
- Trichoderma atroviride (Hypocrea atroviridis): hog1 (Q6XKY3; physiological direction left-to-right; by similarity)
- Trichoderma harzianum (Hypocrea lixii): hog1 (Q2WGK3; physiological direction left-to-right; by similarity)
- Trichoderma reesei (Filamentous fungus) (Hypocrea jecorina): pkc1 (Q99014)
- Trichoderma reesei (strain QM6a) (Filamentous fungus) (Hypocrea jecorina): IRE1 (G0RBE3; physiological direction left-to-right; by similarity)
- Triticum aestivum (Wheat): LRK10 (P93604); (Q02066)
- Trypanosoma congolense: CRK1 (P54664)
- Ustilaginoidea virens (Rice false smut fungus) (Villosiclava virens): HOG1 (A0A1B5KW97; physiological direction left-to-right; by similarity)
- Vaccinia virus (strain Ankara) (VACV): OPG054 (O57177); OPG187 (O57252; by similarity)
- Vaccinia virus (strain Copenhagen) (VACV): OPG187 (P20505; by similarity); OPG054 (P21095)
- Vaccinia virus (strain L-IVP) (VACV): OPG054 (P29884)
- Vaccinia virus (strain Tian Tan) (VACV): OPG054 (Q9JFE5)
- Vanderwaltozyma polyspora (strain ATCC 22028 / DSM 70294 / BCRC 21397 / CBS 2163 / NBRC 10782 / NRRL Y-8283 / UCD 57-17) (Kluyveromyces polysporus): Kpol_2001p30 (A7TGR2); ATG1 (A7TIZ4; by similarity)
- Varicella-zoster virus (strain Dumas) (HHV-3) (Human herpesvirus 3): 66 (P09251); ORF47 (P09296)
- Varicella-zoster virus (strain Oka vaccine) (HHV-3) (Human herpesvirus 3): ORF47 (Q6YP73)
- Variola virus (isolate Human/India/Ind3/1967) (VARV) (Smallpox virus): OPG187 (P33800; by similarity); OPG054 (P33801)
- Verticillium dahliae (strain VdLs.17 / ATCC MYA-4575 / FGSC 10137) (Verticillium wilt): PBS2 (G2WX04); VDAG_02354 (G2WXM2; physiological direction left-to-right; by similarity); ATG1 (G2X6G3; by similarity); VST11 (G2X6P0; physiological direction left-to-right; curator inference; PMID:31667948); CLA4 (G2X6S4; physiological direction left-to-right; curator inference; PMID:25475370); SNF1 (G2XEN6; by similarity); VST7 (G2XEP1; physiological direction left-to-right; curator inference; PMID:31667948); HOG1 (G2XG03; physiological direction left-to-right; by similarity); VMK1 (G2XH29; physiological direction left-to-right; curator inference; PMID:16003535); MKK1 (G2XHR9; physiological direction left-to-right; curator inference; PMID:36898608)
- Vigna aconitifolia (Moth bean) (Phaseolus aconitifolius): CDC2 (Q41639)
- Vigna unguiculata (Cowpea): CDC2 (P52389)
- Vultur gryphus (Andean condor): MOS (Q90XV7)
- Wallemia ichthyophaga (strain EXF-994 / CBS 113033): HOG1A (A3EZ55; physiological direction left-to-right; by similarity); HOG1B (M1T7M3)
- Wallemia muriae (Xerophilic fungus) (Torula epizoa var. muriae): HOG1 (A3EZ53; physiological direction left-to-right; by similarity)
- Wallemia sebi (Sporendonema sebi): HOG1 (A3EZ54; physiological direction left-to-right; by similarity)
- Xenopus tropicalis (Western clawed frog) (Silurana tropicalis): aurkb (A4IGM9; by similarity); cdk14 (A4IIW7); prkcb (A8KBH6; by similarity); nlk.2 (B1H3E1; by similarity); mastl (B1WAR9); hunk (B1WAS2; by similarity); plk4 (B3DL84); cdk12 (B5DE93); plk1 (P62205); tlk2 (Q08CW1; by similarity); stk10 (Q0IHQ8); dyrk1a (Q0IJ08; by similarity); melk (Q28GW8); sgk1 (Q5BKK4); mknk2 (Q66I46); mknk1 (Q66JF3; by similarity); dstyk (Q67E00); cdk9 (Q6GLD8; physiological direction left-to-right; by similarity); cdk8 (Q6P3N6); stk4 (Q6P3Q4; physiological direction left-to-right; by similarity); csnk1d (Q6P647; physiological direction left-to-right; by similarity); stk40 (Q7T0B0)
- Yarrowia lipolytica (strain CLIB 122 / E 150) (Yeast) (Candida lipolytica): BUD32 (Q6C2A3; by similarity); STE20 (Q6C3D7); IPL1 (Q6C3J2; by similarity); HOG1 (Q6C4M9; physiological direction left-to-right; by similarity); ATG1 (Q6C7U0; by similarity); PHO85 (Q6C7U8); BUR1 (Q6C842); TEL1 (Q6CAD2); SSN3 (Q6CCB0); CBK1 (Q6CFS5)
- Yersinia pestis: ypkA (Q9RI12)
- Yersinia pseudotuberculosis serotype I (strain IP32953): ypkA (Q05608)
- Zea mays (Maize): WAK17 (A0A1D6E0S8; by similarity); CR4 (O24585); CCRP1 (P0C8M8); TD1 (P0DL10); PK1 (P17801); CDC2 (P23111); ACK2 (P28523); CPK2 (P49101)
- Zygosaccharomyces rouxii (Yeast) (Saccharomyces rouxii): HOG2 (O59853); HOG1 (O59854; physiological direction left-to-right; by similarity); HOG1 (O93982; physiological direction left-to-right; by similarity)
- Zymoseptoria tritici (strain CBS 115943 / IPO323) (Speckled leaf blotch fungus) (Septoria tritici): Hog1 (Q1KTF2; physiological direction left-to-right; by similarity)

Literature: PMID:31409757, PMID:1718748, PMID:1851997, PMID:23716662, PMID:12802051

Enzyme classification: EC 2.7.11.1, non-specific serine/threonine protein kinase; EC 2.7.11.11, cAMP-dependent protein kinase; EC 2.7.11.12, cGMP-dependent protein kinase; EC 2.7.11.13, protein kinase C; EC 2.7.11.17, calcium/calmodulin-dependent protein kinase; EC 2.7.11.21, polo kinase; EC 2.7.11.22, cyclin-dependent kinase; EC 2.7.11.24, mitogen-activated protein kinase; EC 2.7.11.25, mitogen-activated protein kinase kinase kinase; EC 2.7.11.34, NEK6-subfamily protein kinase; EC 2.7.11.35, CRIK-subfamily protein kinase; EC 2.7.11.36, MASTL-subfamily protein kinase; EC 2.7.11.37, MAST-subfamily kinase; EC 2.7.11.38, NEK9 subfamily protein kinase; EC 2.7.11.39, ROCK-subfamily protein kinase; EC 2.7.12.1, dual-specificity kinase; EC 2.7.12.2, mitogen-activated protein kinase kinase
Gene Ontology function: GO:0106310 protein serine kinase activity
Cross-references: EcoCyc PROTEIN-KINASE-RXN; MetaCyc PROTEIN-KINASE-RXN; KEGG R00162
Rhea entry RHEA:17989. (part 4 of 4)
